EC 1.3.1.79: arogenate dehydrogenase [NAD(P)+] (BRENDA)
Reaction: L-arogenate + NAD(P)+ = L-tyrosine + NAD(P)H + CO2
Class: Oxidoreductases > Acting on the CH-CH group of donors > With NAD+ or NADP+ as acceptor
Synonyms: arogenate dehydrogenase, arogenate dehydrogenase isoform 2, cyclohexadienyl dehydrogenase, tyrA, TyrAc, TyrC, ZmTyrA
BRENDA pathways: tyrosine metabolism
KEGG pathways: Biosynthesis of secondary metabolites; Novobiocin biosynthesis; Phenylalanine, tyrosine and tryptophan biosynthesis
MetaCyc pathways: 4-hydroxy-3-prenylbenzoate biosynthesis; L-tyrosine biosynthesis I; L-tyrosine biosynthesis II; L-tyrosine biosynthesis III

Waldner-Sander, S.; Keller, B.; Keller, E.; Lingens, F. Zur Biosynthese von Phenylalanin und Tyrosin bei Flavobakterien (1983), Hoppe-Seyler's Z. Physiol. Chem., 364, 1467-1473.
Organisms: Agromyces mediolanus, Empedobacter brevis, Flavobacterium aquatile, Flavobacterium paucimobilis, Flavobacterium suaveolens, Myroides odoratus, Novosphingobium capsulatum, Sphingomonas paucimobilis, [Flavobacterium] lutescens
Natural substrates and products: L-arogenate + NAD+ -> L-tyrosine + NADH + CO2 (i.e. 3-(1-carboxy-4-hydroxycyclohexa-2,5-dien-1-yl)-L-alanine, final biosynthetic step to tyrosine) [Sphingomonas paucimobilis, Novosphingobium capsulatum, Flavobacterium aquatile, Empedobacter brevis, Myroides odoratus, Flavobacterium suaveolens, [Flavobacterium] lutescens, Flavobacterium paucimobilis, Agromyces mediolanus]
Substrates and products: L-arogenate + NAD(P)+ -> L-tyrosine + NAD(P)H + CO2 [Sphingomonas paucimobilis, Novosphingobium capsulatum, Flavobacterium aquatile, Empedobacter brevis, Myroides odoratus, Flavobacterium suaveolens, [Flavobacterium] lutescens, Flavobacterium paucimobilis, Agromyces mediolanus]
Cofactors: NAD+ [Sphingomonas paucimobilis]; NAD+ (NADP+ is a better electron acceptor than NAD+) [Novosphingobium capsulatum, Flavobacterium aquatile, Empedobacter brevis, Myroides odoratus, Flavobacterium suaveolens, [Flavobacterium] lutescens, Flavobacterium paucimobilis, Agromyces mediolanus]; NADP+ [Sphingomonas paucimobilis]; NADP+ (NADP+ is a better electron acceptor than NAD+) [Novosphingobium capsulatum, Flavobacterium aquatile, Empedobacter brevis, Myroides odoratus, Flavobacterium suaveolens, [Flavobacterium] lutescens, Flavobacterium paucimobilis, Agromyces mediolanus]
Activators (+): L-tyrosine (slightly enhanced activity) [Myroides odoratus, Flavobacterium suaveolens]; phenylalanine (slightly enhanced activity) [Myroides odoratus, Flavobacterium suaveolens]
Inhibitors (-): L-phenylalanine [Agromyces mediolanus, Empedobacter brevis, Flavobacterium aquatile, [Flavobacterium] lutescens, Flavobacterium paucimobilis, Novosphingobium capsulatum, Sphingomonas paucimobilis]; L-tyrosine [Agromyces mediolanus, Empedobacter brevis, Flavobacterium aquatile, [Flavobacterium] lutescens, Flavobacterium paucimobilis, Novosphingobium capsulatum, Sphingomonas paucimobilis]

Keller, B.; Keller, E.; Salcher, O.; Lingens, F. Arogenate (pretyrosine) pathway of tyrosine and phenylalanine biosynthesis in Pseudomonas aureofaciens ATCC 15926 (1982), J. Gen. Microbiol., 128, 1199-1202.
Organisms: Pseudomonas chlororaphis subsp. aureofaciens
Protein: ATCC 15926
Natural substrates and products: L-arogenate + NAD+ -> L-tyrosine + NADH + CO2
Substrates and products: L-arogenate + NAD(P)+ -> L-tyrosine + NAD(P)H + CO2
Cofactors: NAD+ (NAD+ and NADP+ equally effective); NADP+ (NAD+ and NADP+ equally effective)
Inhibitors (-): L-tyrosine

Chavez-Bejar, M.I.; Lara, A.R.; Lopez, H.; Hernandez-Chavez, G.; Martinez, A.; Ramirez, O.T.; Bolivar, F.; Gosset, G. Metabolic engineering of Escherichia coli for L-tyrosine production by expression of genes coding for the chorismate mutase domain of the native chorismate mutase-prephenate dehydratase and a cyclohexadienyl dehydrogenase from Zymomonas mobilis (2008), Appl. Environ. Microbiol., 74, 3284-3290.
Organisms: Zymomonas mobilis
Protein: strain ATCC 31821
Substrates and products: L-arogenate + NAD(P)+ -> L-tyrosine + NAD(P)H + CO2; prephenate + NAD(P)+ -> p-hydroxyphenylpyruvate + NAD(P)H + CO2
Cofactors: NAD(P)+
Inhibitors (-): TyrC is not sensitive to L-Tyr inhibition
Specific activity: TyrC has a specific activity of 1.54 IU/mg protein, while in the presence of 0.6 mM L-Tyr the specific activity was 1.34 IU/mg protein
Names used: cyclohexadienyl dehydrogenase; TyrAc; TyrC

Zanin, L.; Zamboni, A.; Monte, R.; Tomasi, N.; Varanini, Z.; Cesco, S.; Pinton, R. Transcriptomic analysis highlights reciprocal interactions of urea and nitrate for nitrogen acquisition by maize roots (2015), Plant Cell Physiol., 56, 532-548 .
Organisms: Zea mays
Protein: B6SS03
Natural substrates and products: L-arogenate + NAD(P)+ -> L-tyrosine + NAD(P)H + CO2
Cofactors: NAD(P)+
Function: metabolism (the enzyme catalyzes a step in the tyrosine biosynthesis. The presence of urea in conjunction with nitrate induced the upregulation of genes coding for shikimate kinase, TyrA and a putative serine carboxypeptidase)
Expression: up-regulated (the enzyme is transcriptionally upregulated by urea and nitrate)
Cloning: gene tyrA
Names used: arogenate dehydrogenase; arogenate dehydrogenase isoform 2; tyrA; ZmTyrA

Schenck, C.; Men, Y.; Maeda, H. Conserved molecular mechanism of TyrA dehydrogenase substrate specificity underlying alternative tyrosine biosynthetic pathways in plants and microbes (2017), Front. Mol. Biosci., 4, 73 .
Organisms: Sediminispirochaeta smaragdinae, Sediminispirochaeta smaragdinae DSM 11293
Protein: Spirs_1513 (E1R5M5) [Sediminispirochaeta smaragdinae, Sediminispirochaeta smaragdinae DSM 11293]
Substrates and products: L-arogenate + NAD(P)+ -> L-tyrosine + NAD(P)H + H+ + CO2 [Sediminispirochaeta smaragdinae, Sediminispirochaeta smaragdinae DSM 11293]; prephenate + NAD(P)+ -> 4-hydroxyphenylpyruvate + NAD(P)H + H+ + CO2 (no substrate of wild-type, reaction of EC 1.3.1.12) [Sediminispirochaeta smaragdinae, Sediminispirochaeta smaragdinae DSM 11293]
Cofactors: NAD+ (slight preference for NAD+ over NADP+) [Sediminispirochaeta smaragdinae]; NADP+ (slight preference for NAD+ over NADP+) [Sediminispirochaeta smaragdinae]
KM: 0.85 mM for L-arogenate (mutant D208N, pH 7.6, temperature not specified in the publication) [Sediminispirochaeta smaragdinae]; 0.9 mM for L-arogenate (wild-type, pH 7.6, temperature not specified in the publication) [Sediminispirochaeta smaragdinae]; 1.74 mM for prephenate (mutant D208N, pH 7.6, temperature not specified in the publication) [Sediminispirochaeta smaragdinae]
kcat: 0.45 s-1 for L-arogenate (mutant D208N, pH 7.6, temperature not specified in the publication) [Sediminispirochaeta smaragdinae]; 0.86 s-1 for prephenate (mutant D208N, pH 7.6, temperature not specified in the publication) [Sediminispirochaeta smaragdinae]; 3.44 s-1 for L-arogenate (wild-type, pH 7.6, temperature not specified in the publication) [Sediminispirochaeta smaragdinae]
kcat/KM: 0.57 mM-1 s-1 for L-arogenate (mutant D208N, pH 7.6, temperature not specified in the publication) [Sediminispirochaeta smaragdinae]; 4 mM-1 s-1 for L-arogenate (wild-type, pH 7.6, temperature not specified in the publication) [Sediminispirochaeta smaragdinae]
Variants: D208N (mutation introduces prephenate dehydrogenase activity) [Sediminispirochaeta smaragdinae]
Cloning: expression in Escherichia coli [Sediminispirochaeta smaragdinae]
Names used: Spirs_1513 [Sediminispirochaeta smaragdinae]; tyrA [Sediminispirochaeta smaragdinae]